NAD(+) biosynthesis in Xanthomonas oryzae pv. oryzae (strain PXO99A)

Class: Cofactor biosynthesis

Sub-pathway: quinolinate from L-kynurenine
Step 1 of 3: Kynurenine 3-monooxygenase, gene kmo (PXO_00760), UniProt B2SIT6, EC 1.14.13.9
  L-kynurenine + NADPH + O2 + H(+) = 3-hydroxy-L-kynurenine + NADP(+) + H2O [RHEA:20545]
  Cofactors: FAD
  Evidence for the pathway: by sequence model
Step 2 of 3: Kynureninase, gene kynU (PXO_00758), UniProt B2SIT8, EC 3.7.1.3
  L-kynurenine + H2O = anthranilate + L-alanine + H(+) [RHEA:16813]
  3-hydroxy-L-kynurenine + H2O = 3-hydroxyanthranilate + L-alanine + H(+) [RHEA:25143]
  Cofactors: pyridoxal 5'-phosphate
  Function: Catalyzes the cleavage of L-kynurenine (L-Kyn) and L-3-hydroxykynurenine (L-3OHKyn) into anthranilic acid (AA) and 3-hydroxyanthranilic acid (3-OHAA), respectively.
  Evidence for the pathway: by sequence model
